Glycosylphosphatidylinositol (GPI) anchor biosynthesis

Organism: Theileria annulata Ankara
Source: Library of Apicomplexan Metabolic Pathways (LAMP)

Enzymes:
- Manosyltransferase - PIG V; EC Number: 2.4.1.-; Gene id: TA03530
- Manosyltransferase - PIG M; EC Number: 2.4.1.-; Gene id: TA08865
- Dolichyl-phosphate-mannose-glycolipid a-mannosyltransferase; EC Number: 2.4.1.130; Gene id: Missing in annotation
- Phosphatidylinositol N-acetylglucosaminyltransferase; EC Number: 2.4.1.198; Gene id: TA10130
- Phosphatidylinositol N-acetylglucosaminyltransferase; EC Number: 2.4.1.198; Gene id: TA11115
- N-acetylglucosaminylphosphatidyl inositol deacetylase; EC Number: 3.5.1.89; Gene id: TA10880
- GPI-anchor transamidase - PIG-U; EC Number: none; Gene id: TA04035
- GPI-anchor transamidase; EC Number: none; Gene id: TA04335
- PIG-W; EC Number: none; Gene id: TA05415
- GPI-anchor transamidase; EC Number: none; Gene id: TA17465
- PIG-O; EC Number: none; Gene id: TA19235

Glycosylphosphatidylinositol anchors are glycolipids composed of phosphatidylinositol and the carbohydrate residues, glucosamine and mannose. The carbohydrates are glycosidically attached to the inositol groups. These can be attached to the C-terminal of a protein via post-translational modification. The fatty acid chains within the phosphatidylinositol residues are hydrophobic and therefore anchor proteins to membranes. The carbohydrate moieties, glucosamine and mannose are provided by the substrates UDP-N-acetyl-glucosamine and dolichyl-phosphate D-mannose from the aminosugars metabolism and dolichol metabolism pathways respectively. The synthesis of GPI anchors start at the outside of the ER membrane and the transfer of phosphoethanolamine group takes place inside of ER membrane. The proteins which are transferred to GPI anchor have a signal peptide (cleavage site, spacer and hydrophobic stretch) near the C-terminus. As they have a stretch of hydrophobic amino acids, they are attached to the ER membrane. GPI anchor transamidase cleaves the appropriate peptide bond and transfers GPI anchor to the protein. These GPI-anchored proteins process through the secretory pathway and ends up in the outer side of plasma membrane.

Sources and fates of metabolites:
- substrate Phosphatidyl-1D-myo-inositol, from Inositol phosphate metabolism
- substrate UDP-N-acetyl-glucosamine, from Aminosugars metabolism
- product Acetate, used in Pyruvate metabolism
- substrate Palmitoyl-CoA, from Phosphatidylethanolamine metabolism
- substrate Dolichyl-P-mannose, from Dolichol metabolism
- product Dolichyl-P, used in Dolichol metabolism
- substrate Phosphatidylethanolamine, from Phosphatidylethanolamine metabolism
